EC 3.2.2.17: deoxyribodipyrimidine endonucleosidase (BRENDA) (part 1 of 2)
Reaction: thymidine-dimer-containing DNA + H2O = thymidine-dimer-containing DNA with apyrimidinic site
Class: Hydrolases > Glycosylases > Hydrolysing N-glycosyl compounds
Synonyms: endodeoxyribonuclease (pyrimidine dimer), T4 endonuclease V, Chlorella virus pyrimidine dimer glycosylase, cis-syn cyclobutane pyrimidine dimer glycosylase, cis-syn trans-syn-II cyclobutane pyrimidine dimer glycosylase, 5'dimer DNA glycosylase, pyrimidine dimer-specific glycosylase/AP lyase, endonuclease V, deoxyribonucleate pyrimidine dimer glycosidase, dimer-dependent endonuclease, dimer dependent endonuclease V, dimer specific M. luteus endonuclease, endodeoxyribonuclease (apurinic or apyrimidinic), glycosylase/abasic (AP) lyase, pyrimidine dimer DNA glycosylase, thymine photodimer repair enzyme, T4-induced UV endonuclease, T4 UV endonuclease, T4 Endo V, T4 PD-DNA-glycosylase, PD-glycosylase, PD-DNA glycosylase, PD-specific DNA glycosylase, UV-specific endonuclease, UV endonuclease, deoxyribopyrimidine endonucleosidase, bacteriophage T4 endonuclease V, Bsp-pdg, cv-pdg1, pyrimidine dimer glycosylase, T4-PDG, T4 Pdg, T4 pyrimidine dimer DNA glycosylase/AP-lyase, dimericine, T4 pyrimidine dimer DNA glycosylase, T4 pyrimidine dimer glycosylase, T4 endonuclease V DNA repair enzyme, T4PDG, denV

Protein in Tequatrovirus T4: T4 D, T4v1, T4uvs-5, T4uvs-13, host Escherichia coli B, Escherichia coli 1100, Escherichia coli Cr63 [Nakabeppu 1982, Nakabeppu 1981]; studied in [Recinos  1988, Stump 1988, Ishida 1990, Bailly 1989, Duker 1985, Doi 1992, Nyaga 1997, McCullough 1998, Garvish 1999, Sun 2000, Green 1993, Meador 2004, Walker 2006, Emanuel 2007, Kang 2006, Golan 2006, Chelico 2006, Bennett 2006, Jiang 2007, Hacker 2010]; bacteriophage, Escherichia coli cells infected with wild-type v+ [Radany 1980]; T4amN82, host Escherichia coli B/5 [Warner 1981]; T4denV+ [McMillan 1981]; coliphage T4 M2, host Escherichia coli W3110 [Radany 1982]; T4denV1 [Seawell 1980]; P04418 [Dodson 2012]
Reaction and mechanism in Tequatrovirus T4: thymidine-dimer-containing DNA + H2O = thymidine-dimer-containing DNA with apyrimidinic site (hydrolysis of phosphodiester bonds) [Radany 1980]; thymidine-dimer-containing DNA + H2O = thymidine-dimer-containing DNA with apyrimidinic site (scheme of reaction mechanism) [Meador 2004]
Natural substrates and products in Tequatrovirus T4: only nicking of UV-irradiated DNA, creating phospho diester bond breaks 5' with respect to pyrimidine dimers, protein containing the glycosylase activity also contains the apyrimidinic endonuclease activity, multifunctional enzyme, 2 distinct domains in a single enzyme molecule possess both pyrimidine dimer-DNA glycosylase, and AP endonuclease activity, first the glycosylase cleaves glycosylic bond of one of the pyrimidine residues of a dimer to yield an AP site, then AP endonuclease hydrolyzes the phospho diester bond near the AP site, prefers duplex DNA to single-stranded [Nakabeppu 1982, Radany 1980, Warner 1981, McMillan 1981, McCullough 1998]; DNA + H2O -> ? (removal of UV-induced pyrimidine dimer photoproducts) [Recinos  1988]; DNA + H2O -> ? (UV-irradiated DNA, containing thymine dimers) [Radany 1980]; the enzyme reduces the incidence of basal-cell and squamous cell carcinoma in mice. Treatment of Cdk4(R24C/R24C)/Nras(Q61K) mice topically with the T4 endonuclease V DNA repair enzyme immediately prior to neonatal ultraviolet radiation (UVR) exposure has a powerful effect in exacerbating melanoma development, overview [Hacker 2010]; DNA + H2O -> ? [Dodson 2012]
Substrates and products in Tequatrovirus T4: poly(dAdT) + H2O -> oligonucleotides (product: acid-soluble oligonucleotides, length less than 15 nucleotides) [Nakabeppu 1982]; DNA + H2O -> thymine + ? (double stranded DNA containing pyrimidine dimers) [Stump 1988]; DNA + H2O -> thymine + ? (UV-irradiated DNA, containing thymine dimers; product: enzymatic photoreactivation, direct photoreversal, releases free thymine from E. coli DNA) [Radany 1980]; DNA + H2O -> thymine + ? (beta-elimination reaction results in an alpha,beta-unsaturated aldehyde) [Bailly 1989, Nyaga 1997]; 3'nicking is not result of the hydrolysis of the phospho ester bond, but rather result of a beta-elimination reaction, the sequence of the 138 amino acid residues of T4 UV endonuclease is known, active sites for DNA glycosylase and the nicking activity seem to be independent, since endonuclease is a phosphoric diester hydrolase classified as EC 3.1.4.-T4 UV endonuclease and Micrococcus luteus endonuclease are not endonucleases [Bailly 1989]; DNA + H2O -> thymine + ? (strict specificity for DNA cyclobutyldipyrimidines) [Duker 1985]; DNA + H2O -> thymine + ? [McCullough 1998, Garvish 1999, Green 1993]; DNA + H2O -> ? (the enzyme incises DNA at cyclobutane pyrimidine dimers that are formed as a consequence of exposure to ultraviolet light. The investigation reveals a temporal uncoupling of the T4-Pdg-induced DNA bending and nucleotide flipping) [Walker 2006]; DNA + H2O -> ? [Chelico 2006]
Metals and ions in Tequatrovirus T4: NaCl (activity to produce alkali-labile sites stimulated by 25-100 mM) [Nakabeppu 1982]; NaCl [Warner 1981, McCullough 1998]
Inhibitors (-) in Tequatrovirus T4: NaCl (nicking activity rather inhibited) [Nakabeppu 1982]; NaBH4 [Seawell 1980]; 2-[N-(acetoxyacetyl)amino]fluorene (AAAF, carcinogen , extensive modification of DNA does not significantly reduce the thymine dimer yield) [Duker 1985]; NaCl (above 40 mM) [McCullough 1998]
KM in Tequatrovirus T4: 0.000015 mM for DNA (wild-type) [Ishida 1990]; 0.000015 mM for DNA (mutant Met-127) [Ishida 1990]; 0.0001 mM for DNA (mutant T127M, same Km value as the wild-type) [Ishida 1990]; 0.00022 mM for DNA (arylamidated DNA) [Duker 1985]; 0.00031 mM for DNA (thymine dimersl) [Duker 1985]; 0.000048 mM for DNA (wild-type, Km of the mutants 31 - 1100 nM) [Doi 1992]; 0.000003 mM for DNA (mutant Q15R, R117N) [Nyaga 1997]; 0.000005 mM for DNA (wild-type) [Nyaga 1997, McCullough 1998]; 0.000013 mM for DNA (mutant K121N) [Nyaga 1997]; 0.000024 mM for DNA (mutant K86N) [Nyaga 1997]
Specific activity in Tequatrovirus T4: cis-syn 49mer 0.19 nM, trans-syn II 49mer 6.0 nM, AP 49mer 0.15 nM [Garvish 1999]; 20000 U/mg. One unit of rT4 endo V activity is defined as the amount of rT4 endo V used to completely relax 250 ng of UV-irradiated plasmid DNA in 30 min at 37°C [Kang 2006]
Source tissue in Tequatrovirus T4: infected cell (infected E. coli with phage T4v+) [Radany 1980]; infected cell (cells infected with wild-type phage T4) [Radany 1980, Warner 1981]
Variants in Tequatrovirus T4: H16A (decrease in enzymic activity, analysis of initial velocity) [Meador 2004]; H16C (decrease in enzymic activity, analysis of initial velocity) [Meador 2004]; H16D (decrease in enzymic activity, analysis of initial velocity) [Meador 2004]; H16E (decrease in enzymic activity, analysis of initial velocity) [Meador 2004]; H16K (decrease in enzymic activity, analysis of initial velocity) [Meador 2004]; H16S (decrease in enzymic activity, analysis of initial velocity) [Meador 2004]; treatment of Cdk4(R24C/R24C)/Nras(Q61K) mice topically with the T4 endonuclease V DNA repair enzyme immediately prior to neonatal ultraviolet radiation (UVR) exposure has a powerful effect in exacerbating melanoma development, overview [Hacker 2010]
Subunits in Tequatrovirus T4: monomer (1 * 17500-18000, single polypeptide chain) [Nakabeppu 1982, McMillan 1981]
Molecular weight in Tequatrovirus T4: 16000 Da [Nakabeppu 1982, McCullough 1998]; 16000 Da (gel filtration) [Nakabeppu 1981]; 26000 Da (Stokes radius) [Warner 1981]; 18000 Da [McMillan 1981, McCullough 1998]
pH optimum in Tequatrovirus T4: 6.5 [Nakabeppu 1982]; 6.5 (2 distinct domains within the single polypeptide, the 2 activities possess different optima for pH and salt concentration and different degrees of thermolability) [Recinos  1988]; 6-8 (pH optimum for the 2 enzymatic activities differs, AP lyase function at pH 6.5, becoming inactive at pH 8) [Nakabeppu 1981, McCullough 1998]; 6.5 (activity to form nicks, almost inactive at pH 8 or above) [Nakabeppu 1981]
pH range in Tequatrovirus T4: 6-8.5 [Nakabeppu 1982]; 6-8.5 (activity to produce alkali-labile sites) [Nakabeppu 1981]
Temperature range in Tequatrovirus T4: 15-37 °C [Duker 1985]; 15-37 °C (possibility of denaturation of the substrate at temperatures above 20°C) [Nyaga 1997]
Thermal stability in Tequatrovirus T4: 42 °C (AP endonuclease destroyed very rapidly, glycosylase activity lost at linear rate of 4% per min) [Nakabeppu 1981]; 46 °C (2 enzyme activities resides in the same protein molecule, activities lost in parallel during incubation for up to 17 min at 46°C) [Warner 1981]; 43 °C (no significant reduction in activity when incubated for 2 min at 43°C) [Seawell 1980]
Crystal structure in Tequatrovirus T4: 2 amino acids critical for T4-PDG catalysis, Thr2 and Glu23, known from x-ray crystal structure studies [Sun 2000]; crystallized at 15°C by the hanging-drop vapor-diffusion method, co-crystal structure of T4-Pdg as a reduced covalent complex with an AP site-containing duplex oligodeoxynucleotide. This high-resolution structure reveals essential precatalytic and catalytic features, including flipping of the nucleotide opposite the AP site, a sharp kink (about 66°) in the DNA at the dimer site and the covalent bond linking the enzyme to the DNA [Golan 2006]
Cloning in Tequatrovirus T4: cloned into a variety of plasmids, express endonuclease V activity in repair-deficient Escherichia coli [Stump 1988]; pEVC127, cloned and expressed in Escherichia coli HB101, synthetic gene constructed by ligation of oligonucleotide fragments expressed efficiently in Escherichia coli [Ishida 1990, Doi 1992]; denVgene cloned and sequenced [Green 1993]; T4 denV (414 bp cDNA) encoding T4 endo V (138 amino acid) is synthesized and expressed using either an expression vector, pTriEx-4, in Escherichia coli or a baculovirus AcNPV vector, pBacPAK8, in insect cells [Kang 2006]
Purification in Tequatrovirus T4: partially [Radany 1980]; site-directed mutant enzymes [Nyaga 1997]; purified from Escherichia coli AB2480 [McCullough 1998]; the recombinant His-Tag/T4 endo V (rHis-Tag/T4 endo V) protein expressed from bacteria is purified using one-step affinity chromatography with a HiTrap Chelating HP column [Kang 2006]
Application in Tequatrovirus T4: analysis (analysis of cellular repair mechanisms) [Nakabeppu 1981]; medicine (topical DNA repair enzyme application may be a clinically useful approach of photo-protection in humans. The most useful role for T4 endonuclease V would be its inclusion in sun-block) [Emanuel 2007]; analysis (quantification of cyclobutane pyrimidine dimers formation. The ability of T4 endonuclease V to make single-stranded cuts at cyclobutane pyrimidine dimers sites is used to calculate the occurrence of cyclobutane pyrimidine dimers in the irradiated pAJ and Beauveria bassiana DNA) [Chelico 2006]; analysis (the comet assay, modified for plant protoplast preparations and T4 endonuclease V treatment, can detect UV-B-induced DNA damage in Spirodela polyrhiza sensitively and specifically) [Jiang 2007]
Names used in Tequatrovirus T4: denV [Recinos  1988, Radany 1980, Warner 1981, McMillan 1981, Radany 1982, Seawell 1980, Duker 1985, Nyaga 1997, Green 1993]; endonuclease V [Recinos  1988, Warner 1981, McMillan 1981, Radany 1982, Green 1993]; PD-glycosylase [Ishida 1990]; thymine photodimer repair enzyme [Ishida 1990]; endodeoxyribonuclease (apurinic or apyrimidinic) (formerly designated EC 2.1.25.2) [Nakabeppu 1981]; endodeoxyribonuclease (pyrimidine dimer) (formerly designated EC 3.1.25.1) [Nakabeppu 1981, Doi 1992]; endonuclease V (formerly designated EC 3.1.25.1) [Nakabeppu 1981, Green 1993]; PD-specific DNA glycosylase [Radany 1980]; T4 endonuclease V [Radany 1980, Doi 1992, Emanuel 2007, Kang 2006, Jiang 2007, Hacker 2010]; T4 PD-DNA-glycosylase [Radany 1980, Warner 1981, Seawell 1980, Duker 1985, Nyaga 1997]; T4 UV endonuclease [Radany 1980, McMillan 1981]; T4-induced UV endonuclease [Warner 1981]; UV-specific endonuclease [Warner 1981]; cis-syn cyclobutane pyrimidine dimer glycosylase [Sun 2000]; pyrimidine dimer glycosylase [Meador 2004]; T4-PDG [Meador 2004, Walker 2006, Golan 2006]; T4 pyrimidine dimer DNA glycosylase [Walker 2006]; dimericine [Emanuel 2007, Hacker 2010]; T4 Endo V [Kang 2006]; T4 pyrimidine dimer glycosylase [Golan 2006, Dodson 2012]; bacteriophage T4 endonuclease V [Chelico 2006]; T4 Pdg [Bennett 2006]; T4 pyrimidine dimer DNA glycosylase/AP-lyase [Bennett 2006]; T4 endonuclease V DNA repair enzyme [Hacker 2010]; T4PDG (formerly designated EC 3.1.25.1) [Dodson 2012]

Protein in Paramecium bursaria Chlorella virus 1: eukaryotic algal virus, Chlorella virus, PBCV-1 [McCullough 1998]; Chlorella virus-pdg [Garvish 1999]; studied in [Garvish 2000, Jaruga 2002]; 42 Chlorella viruses, host alga Chlorella strain NC64A; eukaryotic algal virus, Chlorella virus, PBCV-1 [Sun 2000]
Natural substrates and products in Paramecium bursaria Chlorella virus 1: only nicking of UV-irradiated DNA, creating phospho diester bond breaks 5' with respect to pyrimidine dimers, protein containing the glycosylase activity also contains the apyrimidinic endonuclease activity, multifunctional enzyme, 2 distinct domains in a single enzyme molecule possess both pyrimidine dimer-DNA glycosylase, and AP endonuclease activity, first the glycosylase cleaves glycosylic bond of one of the pyrimidine residues of a dimer to yield an AP site, then AP endonuclease hydrolyzes the phospho diester bond near the AP site, prefers duplex DNA to single-stranded [McCullough 1998]
Substrates and products in Paramecium bursaria Chlorella virus 1: DNA + H2O -> thymine + ? (cis-syn pyrimidine dimer specific) [McCullough 1998]; DNA + H2O -> thymine + ? (enzyme mechanism glycosylase/AP lyase, cis-syn and trans-synII-isomers of cyclobutane pyrimidine dimers in double-stranded DNA) [Garvish 1999, Garvish 2000]; oligonucleotides + H2O -> dCMP + dTMP (49mers containing a site specific cis-syn, trans-syn I or trans-syn II thymine dimer, beta-elimination reaction) [Garvish 1999]; DNA + H2O -> thymine + ? [Jaruga 2002]
Metals and ions in Paramecium bursaria Chlorella virus 1: KCl (slightly more stimulatory than NaCl) [McCullough 1998]; NaCl (optimal activity at 100-120 mM) [McCullough 1998]
Activators (+) in Paramecium bursaria Chlorella virus 1: isopropyl-1-thio-beta-D-galactopyranoside (induction of the pdg gene) [McCullough 1998]
KM in Paramecium bursaria Chlorella virus 1: 0.00000014 mM for DNA (cis-syn 49-bp duplex) [McCullough 1998]; 0.00000065 mM for DNA (trans-syn 49-bp duplex) [McCullough 1998]; 0.00000267 mM for DNA (cis-syn 12-bp duplex) [McCullough 1998]; 0.001212 mM for DNA (excision of 4,6-diamino-5-formamidopyrimidine) [Jaruga 2002]; 0.002556 mM for DNA (excision of 2,6-diamino-4-hydroxy-5-formamidopyrimidine) [Jaruga 2002]
Specific activity in Paramecium bursaria Chlorella virus 1: cis-syn 49mer 0.09 nM, trans-syn II 49mer 1.5 nM, AP 49mer 0.17 nM [Garvish 1999]
Source tissue in Paramecium bursaria Chlorella virus 1: infected cell (infected Chlorella NC64A) [McCullough 1998]
Molecular weight in Paramecium bursaria Chlorella virus 1: 16000 Da [McCullough 1998]
pH optimum in Paramecium bursaria Chlorella virus 1: 6-8 (pH optimum for the 2 enzymatic activities differs, AP lyase function at pH 6.5, becoming inactive at pH 8) [McCullough 1998]
pH range in Paramecium bursaria Chlorella virus 1: 6-8 [McCullough 1998]
Thermal stability in Paramecium bursaria Chlorella virus 1: 90 °C (thermostable, difficult to completely heat inactivate, retains 10% activity after 20 min at 90°C) [McCullough 1998]
Stability in Paramecium bursaria Chlorella virus 1: relatively stable and soluble under most conditions [McCullough 1998]
Storage in Paramecium bursaria Chlorella virus 1: -80°C stable when stored in 50% glycerol, -20°C stable for several freeze-thaw cycles, 4°C in buffer without glycerol for up to a year without loss of activity [McCullough 1998]
Cloning in Paramecium bursaria Chlorella virus 1: gene cv-pdg encoding T4 endonucleaseV homolog, 41% identical to T4endoV, enhance UV radiation resistance in repair-deficient Escherichia coli BL21, vector pCRII, cloning and overexpression of the gene product, cloned into the Escherichia coli expression plasmid pET11a [McCullough 1998]; PCR-amplified from pUC19, subcloned into pET-11a [Garvish 1999]; PCR-amplified from pET11a, subcloned into pTYB2, plasmids subsequently transformed into Escherichia coli ER2566 for expression [Garvish 2000]; cloned and sequenced from 42 Chlorella viruses isolated over 12 years in diverse geographic regions [Sun 2000]; cloned into the pTYB2 vector and overexpressed in Escherichia coli [Jaruga 2002]
Purification in Paramecium bursaria Chlorella virus 1: mutants E23D and E23Q [Garvish 1999]; cv-pdg mutants T2S, T2S/E23D, T2P, T"P/E23D [Garvish 2000]; to pure protein (~ 20 mg/ml) using buffer solutions and column filled of chitin matrix [Jaruga 2002]
Names used in Paramecium bursaria Chlorella virus 1: Chlorella virus pyrimidine dimer glycosylase (cv-PDG) [McCullough 1998]; pyrimidine dimer-specific glycosylase/AP lyase [McCullough 1998, Garvish 1999]; Chlorella virus pyrimidine dimer glycosylase [Garvish 1999, Garvish 2000]; glycosylase/abasic (AP) lyase [Garvish 2000]; cis-syn trans-syn-II cyclobutane pyrimidine dimer glycosylase [Sun 2000]; cv-pdg1 [Jaruga 2002]

Protein in Micrococcus luteus: studied in [Haseltine 1980, Warner 1981, Gordon 1980, Bailly 1989, McCullough 1998, Grafstrom 1982]
Reaction and mechanism in Micrococcus luteus: thymidine-dimer-containing DNA + H2O = thymidine-dimer-containing DNA with apyrimidinic site (cleaves N-glycosyl bond between pyrimidine and sugar without rupture of a phosphodiester bond) [Haseltine 1980]
Natural substrates and products in Micrococcus luteus: DNA + H2O -> ? (pyrimidine cyclobutane dimer formed between adjacent pyrimidines) [Haseltine 1980]; only nicking of UV-irradiated DNA, creating phospho diester bond breaks 5' with respect to pyrimidine dimers, protein containing the glycosylase activity also contains the apyrimidinic endonuclease activity, multifunctional enzyme, 2 distinct domains in a single enzyme molecule possess both pyrimidine dimer-DNA glycosylase, and AP endonuclease activity, first the glycosylase cleaves glycosylic bond of one of the pyrimidine residues of a dimer to yield an AP site, then AP endonuclease hydrolyzes the phospho diester bond near the AP site, prefers duplex DNA to single-stranded [Haseltine 1980, Warner 1981, Gordon 1980, McCullough 1998, Grafstrom 1982]; UV-specific endonuclease inactive on UV single-stranded DNA, N-glycosylase activity less active on single-stranded substrate [Gordon 1980]
Substrates and products in Micrococcus luteus: DNA + H2O -> thymine + ? [Haseltine 1980, Bailly 1989, McCullough 1998]; DNA phiX174 RFI + H2O -> thymine + ? (double-stranded covalently closed circular DNA molecule contains apurinic sites) [Haseltine 1980]; 3'nicking is not result of the hydrolysis of the phospho ester bond, but rather result of a beta-elimination reaction, the sequence of the 138 amino acid residues of T4 UV endonuclease is known, active sites for DNA glycosylase and the nicking activity seem to be independent, since endonuclease is a phosphoric diester hydrolase classified as EC 3.1.4.-T4 UV endonuclease and Micrococcus luteus endonuclease are not endonucleases [Bailly 1989]; DNA phiX174 RFI + H2O -> thymine + ? (irradiated with increasing doses of UV light) [Grafstrom 1982]; oligonucleotides + H2O -> dCMP + dTMP [Grafstrom 1982]
Metals and ions in Micrococcus luteus: MgCl2 (catalytic activity 7 times greater than in presence of EDTA, DNA glycosylase activity preceded by a Mg2+ dependent AP endonuclease, followed by an AP endonuclease active in the absence of Mg2+ and in presence of EDTA) [Haseltine 1980]; MgCl2 (not stimulated by CaCl2, MnCl2, ZnCl2) [Haseltine 1980]; MgCl2 (unaffected by the presence of ATP) [Haseltine 1980]; NaCl (stimulated by the presence of 50-100 mM salt) [Warner 1981]; NaCl [McCullough 1998]
Inhibitors (-) in Micrococcus luteus: DNA (depurinated DNA competitively inhibits the UV endonuclease activity, irradiated DNA inhibits the AP endonuclease activity) [Warner 1981]
KM in Micrococcus luteus: 0.000015 mM for DNA (thymine labeled DNA) [Grafstrom 1982]; 0.00028 mM for DNA (cytosine labeled DNA) [Grafstrom 1982]
Subunits in Micrococcus luteus: monomer (1 * 17500-18000, single polypeptide chain) [Grafstrom 1982]
Molecular weight in Micrococcus luteus: 18000 Da (uveA, 27% amino acid identity with T4 endonuclease V) [McCullough 1998]; 17500 Da (SDS-PAGE) [Grafstrom 1982]; 18000 Da [Grafstrom 1982]
pH optimum in Micrococcus luteus: 6.5-8 [Haseltine 1980]
Thermal stability in Micrococcus luteus: 50 °C (UV endonuclease and AP endonuclease inactivated in parallel at 50°C) [Warner 1981]; 45-55 °C (thermal inactivation of both endonuclease and glycosylase activity) [Grafstrom 1982]
Stability in Micrococcus luteus: resistant to EDTA [Grafstrom 1982]
Storage in Micrococcus luteus: stable on ice for 8 months with no loss in activity [Grafstrom 1982]
Names used in Micrococcus luteus: dimer specific M. luteus endonuclease [Haseltine 1980]; dimer-dependent endonuclease [Haseltine 1980]; UV endonuclease [Haseltine 1980]; 5'dimer DNA glycosylase [Grafstrom 1982]

Protein in Escherichia coli: studied in [McCullough 2001, Meador 2004]
Substrates and products in Escherichia coli: 16-mers oligodeoxynucleotide + H2O -> ? (anomers of methyl-deoxyribofuranose analogues indicates that T4-pdg preferentially cleaved the beta-anomers) [McCullough 2001]; DNA + H2O -> ? (the combined rate of sugar ring opening and reduction of the sugar is significantly slower than the rate of formation of (T4-pdg)-DNA intermediate) [McCullough 2001]
Inhibitors (-) in Escherichia coli: NaBH4 (The rate of the covalent imine intermediate suggest that the reduction of the intermediate is rate-limiting in the reaction) [McCullough 2001]
Variants in Escherichia coli: H16A (performs most functions tested in vivo, although at reduced rates compared with the wild type protein) [Meador 2004]; H16C (performs most functions tested in vivo, although at reduced rates compared with the wild type protein) [Meador 2004]; H16D (performs most functions tested in vivo, although at reduced rates compared with the wild type protein) [Meador 2004]; H16E (performs most functions tested in vivo, although at reduced rates compared with the wild type protein) [Meador 2004]; H16K (performs most functions tested in vivo, although at reduced rates compared with the wild type protein) [Meador 2004]; H16S (performs most functions tested in vivo, although at reduced rates compared with the wild type protein) [Meador 2004]
Storage in Escherichia coli: 4°C, pH 6.8, for several days with no loss of activity [McCullough 2001]
Cloning in Escherichia coli: expression in Escherichia coli of several mutants [Meador 2004]
Purification in Escherichia coli: to homogeneity, using several chromatographic steps [Meador 2004]

Protein in Lysinibacillus sphaericus: studied in [Vasquez 2000]
Substrates and products in Lysinibacillus sphaericus: unable to incise DNA containing either A:G, A:8-oxoG or 8-oxoG:C mismatches [Vasquez 2000]; oligonucleotide + H2O -> ? (49-mers containing a single site-specific cis-syn, trans-syn I or trans-syn II thymine dimer; product: beta elimination reaction results in products wich have 3'4-hydroxy-2-pentanal ends) [Vasquez 2000]; oligonucleotide + H2O -> ? (49-mers radiolabeled containing a site-specific uracil with uracil DNA glycosylase; product: incise of AP sites resulting in beta- and delta-elimination products with 3'4-hydroxy-2-pentenal and 3'-phosphate termini respectively) [Vasquez 2000]; oligonucleotide + H2O -> ? (containing either a (6-4) or Dewar photoproduct of TpT) [Vasquez 2000]
Inhibitors (-) in Lysinibacillus sphaericus: NaBH4 (reduces the imino intermediate resulting in a stable covalent linkage between the enzyme and the DNA) [Vasquez 2000]
Subunits in Lysinibacillus sphaericus: x * 26000, SDS-PAGE and gel filtration [Vasquez 2000]
Molecular weight in Lysinibacillus sphaericus: 26000 Da (x * 26000, SDS-PAGE and gel filtration) [Vasquez 2000]
Purification in Lysinibacillus sphaericus: to homogeinity, using several chromatographic steps [Vasquez 2000]
Names used in Lysinibacillus sphaericus: Bsp-pdg [Vasquez 2000]

References:
[Nakabeppu 1982] Nakabeppu, Y.; Yamashita, K.; Sekiguchi, M. Purification and characterization of normal and mutant forms of T4 endonuclease V (1982), J. Biol. Chem., 257, 2556-2562.
[Recinos  1988] Recinos , A.; Lloyd, R.S. Site-directed mutagenesis of the T4 endonuclease V gene: role of lysine-130 (1988), Biochemistry, 27, 1832-1838.
[Stump 1988] Stump, D.G.; Lloyd, R.S. Site-directed mutagenesis of the T4 endonuclease V gene: role of tyrosine-129 and -131 in pyrimidine dimer-specific binding (1988), Biochemistry, 27, 1839-1843.
[Ishida 1990] Ishida, M.; Kanamori, Y.; Hori, N.; Inaoka, T.; Ohtsuka, E. In vitro and in vivo activities of T4 endonuclease V mutants altered in the C-terminal aromatic region (1990), Biochemistry, 29, 3817-3821.
[Nakabeppu 1981] Nakabeppu, Y.; Sekiguchi, M. Physical association of pyrimidine dimer DNA glycosylase and apurinic/apyrimidinic DNA endonuclease essential for repair of ultraviolet-damaged DNA (1981), Proc. Natl. Acad. Sci. USA, 78, 2742-2746.
[Radany 1980] Radany, E.H.; Friedberg, E.C. A pyrimidine dimer-DNA glycosylase activity associated with the v gene product of bacteriophage T4 (1980), Nature, 286, 183-185.
[Haseltine 1980] Haseltine, W.A.; Gordon, L.K.; Lindan, C.P.; Grafstrom, R.H.; Shaper, N.L.; Gropssmann, L. Cleavage of pyrimidine dimers in specific DNA sequences by a pyrimidine dimer DNA-glycosylase of M. luteus (1980), Nature, 285, 634-641.
[Warner 1981] Warner, H.R.; Christensen, L.M.; Persson, M.L. Evidence that the UV endonuclease activity induced by bacteriophage T4 contains both pyrimidine dimer-DNA glycosylase and apyrimidinic/apurinic endonuclease activities in the enzyme molecule (1981), J. Virol., 10, 204-210.
[McMillan 1981] McMillan, S.; Edenberg, H.J.; Radany, E.H.; Friedberg, R.C.; Friedberg, E.C. denV gene of bacteriophage T4 codes for both pyrimidine dimer-DNA glycosylase and apyrimidinic endonuclease activities (1981), J. Virol., 40, 211-223.
[Radany 1982] Radany, E.H.; Friedberg, E.C. Demonstration of pyrimidine dimer-DNA glycosylase activity in vivo: bacteriophage T4-infected Escherichia coli as a model system (1982), J. Virol., 41, 88-96.
[Gordon 1980] Gordon, L.K.; Haseltine, W.A. Comparison of the cleavage of pyrimidine dimers by the bacteriophage T4 and Micrococcus luteus UV-specific endonucleases (1980), J. Biol. Chem., 255, 12047-12050.
[Seawell 1980] Seawell, P.C.; Smith, C.A.; Ganesan, A.K. DenV gene of bacteriophage T4 determines a DNA glycosylase specific for pyrimidine dimers in DNA (1980), J. Virol., 35, 790-797.
[Bailly 1989] Bailly, V.; Sente, B.; Verly, W.G. Bacteriophage-T4 and Micrococcus luteus UV endonucleases are not endonucleases but beta-elimination and sometimes betadelta-elimination catalysts (1989), Biochem. J., 259, 751-759.
[Duker 1985] Duker, N.J.; Merkel, G.W. Inhibition of enzymic incision of thymine dimers by covalently bound 2-[N-[(Deoxyguanosin-8-yl)acetyl]amino]fluorene in deoxyribonucleic acid (1985), Biochemistry, 24, 408-412.
[Doi 1992] Doi, T.; Recktenwald, A.; Karaki, Y.; Kikuchi, M.; Morikawa, K.; Ikehara, M.; Inaoka, T.; Hori, N.; Ohtsuka, E. Role of the basic amino acid cluster and Glu-23 in pyrimidine dimer glycosylase activity of T4 endonuclease V (1992), Proc. Natl. Acad. Sci. USA, 89, 9420-9424.
[Nyaga 1997] Nyaga, S.G.; Dodson, M.L.; Lloyd, R.S. Role of specific amino acid residues in T4 endonuclease V that alter nontarget DNA binding (1997), Biochemistry, 36, 4080-4088.
[McCullough 1998] McCullough, A.K.; Romberg, M.T.; Nyaga, S.; Wie, Y.; Wood, T.G.; Taylor, J.S.; Van Etten, J.L.; Dodson, M.L.; Lloyd, R.S. Characterization of a novel cis-syn and trans-symII pyrimidine dimer glycosylase/AP lyase from a eukaryotic algal virus Paramecium bursaria chlorella Virus-1 (1998), J. Biol. Chem., 273, 13136-13142.
[Garvish 1999] Garvish, J.F.; Lloyd, R.S. The catalytic mechanism of a pyrimidine dimer-specific glycosylase(pdg)/abasic lyase, Chlorella virus-pdg (1999), J. Biol. Chem., 274, 9786-9794.
[Garvish 2000] Garvish, J.F.; Lloyd, R.S. Active-site determination of a pyrimidine dimer glycosylase (2000), J. Mol. Biol., 295, 479-488.
[Sun 2000] Sun, L.; Li, Y.; McCullough, A.K.; Wood, T.G.; Lloyd, R.S.; Adams, B.; Gurnon, J.R.; Van Etten, J.L. Intron conservation in a UV-specific DNA repair gene encoded by Chlorella viruses (2000), J. Mol. Evol., 50, 82-92.
[Green 1993] Green, A.P.; deRiel, J.K.; Henderson, E.E. Structure/function analysis of the Ala116-Lys121 region of endonuclease V by random targeted mutagenesis (1993), Nucleic Acids Res., 21, 727-732.
[Grafstrom 1982] Grafstrom, R.H.; Park, L.; Grossman, L. Enzymatic repair of pyrimidine dimer-containing DNA. A 5' dimer DNA glycosylase: 3'-apyrimidinic endonuclease mechanism from Micrococcus luteus (1982), J. Biol. Chem., 257, 13465-13474.
[McCullough 2001] McCullough, A.K.; Sanchez, A.; Dodson, M.L.; Marapaka, P.; Taylor, J.S.; Lloyd, R.S. The reaction mechanism of DNA glycosylase/AP lyases at abasic sites (2001), Biochemistry, 40, 561-568.
[Meador 2004] Meador, M.G.; Rajagopalan, L.; Lloyd, R.S.; Dodson, M.L. Role of His-16 in turnover of T4 pyrimidine dimer glycosylase (2004), J. Biol. Chem., 279, 3348-3353.
[Vasquez 2000] Vasquez, D.A.; Nyaga, S.G.; Lloyd, R.S. Purification and characterization of a novel UV lesion-specific DNA glycosylase/AP lyase from Bacillus sphaericus (2000), Mutat. Res., 459, 307-316.
[Jaruga 2002] Jaruga, P.; Jabil, R.; McCullough, A.K.; Rodriguez, H.; Dizdaroglu, M.; Lloyd, R.S. Chlorella virus pyrimidine dimer glycosylase excises ultraviolet radiation- and hydroxyl radical-induced products 4,6-diamino-5-formamidopyrimidine and 2,6-diamino-4-hydroxy-5-formamidopyrimidine from DNA (2002), Photochem. Photobiol., 75, 85-91.
[Walker 2006] Walker, R.K.; McCullough, A.K.; Lloyd, R.S. Uncoupling of nucleotide flipping and DNA bending by the T4 pyrimidine dimer DNA glycosylase (2006), Biochemistry, 45, 14192-14200.
[Emanuel 2007] Emanuel, P.; Scheinfeld, N. A review of DNA repair and possible DNA-repair adjuvants and selected natural anti-oxidants (2007), Dermatol. Online J., 13(3), 10.
[Kang 2006] Kang, C.S.; Son, S.; Bang, I.S. High-level expression of T4 endonuclease V in insect cells as biologically active form (2006), J. Microbiol. Biotechnol., 16, 1583-1590.
[Golan 2006] Golan, G.; Zharkov, D.O.; Grollman, A.P.; Dodson, M.L.; McCullough, A.K.; Lloyd, R.S.; Shoham, G. Structure of T4 pyrimidine dimer glycosylase in a reduced imine covalent complex with abasic site-containing DNA (2006), J. Mol. Biol., 362, 241-258.
[Chelico 2006] Chelico, L.; Haughian, J.L.; Woytowich, A.E.; Khachatourians, G.G. Quantification of ultraviolet-C irradiation induced cyclobutane pyrimidine dimers and their removal in Beauveria bassiana conidiospore DNA (2006), Mycologia, 97, 621-627.
[Bennett 2006] Bennett, S.E.; Kitner, J. Characterization of the aldehyde reactive probe reaction with AP-sites in DNA: influence of AP-lyase on adduct stability (2006), Nucleosides Nucleotides Nucleic Acids, 25, 823-842.
[Jiang 2007] Jiang, L.; Wang, Y.; Li, S. Application of the comet assay to measure DNA damage induced by UV radiation in the hydrophyte, Spirodela polyrhiza (2007), Physiol. Plant., 129, 652-657.
[Hacker 2010] Hacker, E.; Muller, H.K.; Hayward, N.; Fahey, P.; Walker, G. Enhancement of DNA repair using topical T4 endonuclease V does not inhibit melanoma formation in Cdk4(R24C/R24C)/Tyr-Nras(Q61K) mice following neonatal UVR (2010), Pigment Cell Melanoma Res., 23, 121-128.
[Dodson 2012] Dodson, M.L.; Walker, R.C.; Lloyd, R.S. Carbinolamine formation and dehydration in a DNA repair enzyme active site (2012), PLoS ONE, 7, e31377.